R-CHOH-R' (cpd11901) in ModelSEED biochemistry

formula CH2OR2, charge 0, mass 32.0

Consumed in:
- NADP + R-CHOH-R' <=> NADPH + H+ + R-CO-R' (rxn06412, EC 1.1.1.184)
- O2 + R-CHOH-R' <=> H2O2 + R-CO-R' (rxn14369)
- NAD + R-CHOH-R' <=> NADH + H+ + R-CO-R' (rxn14386)